Relations of Homo sapiens CICP5 in Comparative Toxicogenomics Database, through Pathway Commons

CICP5 is affected by aristolochic acid A [PMID 33212167].